NOB1 (SGD:S000005582)
GO-CAM causal activity model. Organism: Saccharomyces cerevisiae S288C.

Annotated activities:
- NOB1 has RNA endonuclease activity [direct assay: PMID 19801658]
- NOB1 acts in maturation of SSU-rRNA [direct assay: PMID 19801658]
- NOB1 acts in proteasome assembly [physical interaction: PMID 12502737]
- NOB1 acts in maturation of SSU-rRNA from tricistronic rRNA transcript (SSU-rRNA, 5.8S rRNA, LSU-rRNA) [mutant phenotype: PMID 12588997]
- NOB1 has small ribosomal subunit rRNA binding [direct assay: PMID 19706509]
- NOB1 has zinc ion binding [automatically integrated combinatorial: PMID 30358795]
Other statements:
- NOB1 (located in cytoplasm) [high throughput direct assay: PMID 22842922]
- NOB1 (located in nucleus) [high throughput direct assay: PMID 22842922]
- NOB1 (part of preribosome, small subunit precursor) [direct assay: PMID 12588997]
- maturation of SSU-rRNA from tricistronic rRNA transcript (SSU-rRNA, 5.8S rRNA, LSU-rRNA)